Organism: Homo sapiens

Regulation collected from pathway and interaction resources:
STAT6 (Signal transducer and activator of transcription 6) regulates transcription of [this gene product] [PAZAR; PMID 21828071]

Intercellular roles and location: ecm, extracellular, intracellular, secreted

Target: C1RL
Identifier: Q9NZP8
Protein name: Complement C1r subcomponent-like protein